NUCB1 (Homo sapiens): relations recorded in Comparative Toxicogenomics Database
This database curates links between chemicals and genes. Its gene-to-gene pairs are inferred by rule, often only because both genes are linked to the same chemical, so the cited papers may not show a direct effect.

NUCB1 has its expression controlled by FGF2 [PMID 37664457]; NUCB1-AS1 [PMID 33656867].
NUCB1 has its state changed by FLOT1 [PMID 22669515, 25895662]; FLOT2 [PMID 22669515, 25895662].
NUCB1 is affected by 17beta-estradiol [PMID 22574217]; 2,3,7,8-tetrachlorodibenzodioxine [PMID 15328365, 18796159, 19770486, 21632981, 33387578, 34747641]; Bisphenol B [PMID 34186270]; FR900359 [PMID 37730182]; Gold [PMID 28433809]; Resveratrol [PMID 24802182]; Selenium [PMID 19244175]; acrolein [PMID 32699268, 32845096]; acrylamide [PMID 28959563, 32763439]; all-trans-retinoic acid [PMID 33167477]; alpha-pinene [PMID 32699268]; aristolochic acid A [PMID 33212167]; bisphenol A [PMID 25181051, 29275510, 31601247, 32156529, 34186270, 37567409]; bisphenol F [PMID 34186270]; caffeine [PMID 35688186]; cobalt dichloride [PMID 19376846]; diallyl trisulfide [PMID 19550292]; doxorubicin [PMID 29803840]; fonofos [PMID 22847954]; ivermectin [PMID 32959892]; lead(0) [PMID 19921347]; ozone [PMID 32699268, 32845096]; parathion [PMID 22847954]; poly(ethylene imine) [PMID 28433809]; quercetin [PMID 21632981].
NUCB1 is affected by silicon dioxide [PMID 25895662]; terbufos [PMID 22847954]; tert-butyl hydroperoxide [PMID 15336504]; tunicamycin [PMID 22378314, 29453283]; valproic acid [PMID 29154799]; volatile organic compound [PMID 32699268].